MMP14
Type: protein
Organism: Homo sapiens
Identifier: P50281
Protein name: Matrix metalloproteinase-14

Curated causal relations that act on it:
- MAP3K14 (Mitogen-activated protein kinase kinase kinase 14) up-regulates the activity of MMP14 by phosphorylation.
  Evidence (PMID 27270613; Homo sapiens): A post-transcriptional process is indicated because we observed that NIK increases MT1-MMP phosphorylation and activity, but does not affect MT1-MMP mRNA expression (XREF_FIG and XREF_FIG). NIK increases MT1-MMP pseudopodial localization and enzymatic activity.
- TIMP3 (Metalloproteinase inhibitor 3) down-regulates the activity of MMP14 by binding.
  Evidence (PMID 28709001; Mus musculus, muscle stem cell): FAP cilia regulated the expression of TIMP3, a secreted metalloproteinase inhibitor, that inhibited MMP14 to block adipogenesis.
- FHIT (Bis(5'-adenosyl)-triphosphatase) represses the expression of MMP14 by transcriptional regulation (indirect).
  Evidence (PMID 18077326; Homo sapiens): In binding to the beta-catenin c-terminal domain, fhit represses transcription of target genes such as cyclin d1, axin2, mmp-14, and survivin.
- SRC (Proto-oncogene tyrosine-protein kinase Src) acts, with unknown effect, on MMP14 by phosphorylation at Tyr573 (GTPRRLLyCQRSLLD).
  Evidence (PMID 17389600; Homo sapiens): We show that mt1-mmp is phosphorylated on the unique tyrosine residue located within this cytoplasmic sequence (tyr(573)) and that this phosphorylation requires the kinase src. accordingly, overexpression of a nonphosphorylable mt1-mmp mutant (y573f) blocked sphingosine-1-phosphate-induced migration of human umbilical vein endothelial cells and ht-1080 (human fibrosarcoma) cells and failed to stimulate migration of cells lacking the enzyme (bovine aortic endothelial cells).